daphnetin
Rattus norvegicus, Comparative Toxicogenomics Database, MeSH C039952

Interactions in context:
- daphnetin inhibits the reaction [Benzene results in decreased expression of ALB protein] (PMID 33749080)
- daphnetin inhibits the reaction [Benzene results in increased expression of CYP2E1 mRNA] (PMID 33749080)
- daphnetin inhibits the reaction [Benzene results in increased expression of GPT protein] (PMID 33749080)
- daphnetin inhibits the reaction [Benzene results in increased expression of IL1B protein] (PMID 33749080)
- daphnetin inhibits the reaction [Benzene results in increased expression of IL2 protein] (PMID 33749080)
- daphnetin inhibits the reaction [Benzene results in increased expression of IL6 protein] (PMID 33749080)
- daphnetin inhibits the reaction [Benzene results in increased expression of S1PR1 mRNA] (PMID 33749080)
- daphnetin inhibits the reaction [Benzene results in increased expression of TNF protein] (PMID 33749080)

Effects on cell and tissue processes:
- daphnetin inhibits the reaction [Benzene results in decreased blood coagulation], in Blood (PMID 33749080)
- daphnetin inhibits the reaction [Benzene affects cell proliferation in bone marrow], in Bone Marrow, Granulocyte Precursor Cells (PMID 33749080)
- daphnetin inhibits the reaction [Benzene affects cell proliferation in bone marrow], in Bone Marrow, Erythroid Precursor Cells (PMID 33749080)
- daphnetin inhibits the reaction [Benzene affects cell proliferation in bone marrow], in Bone Marrow, Lymphoid Progenitor Cells (PMID 33749080)
- daphnetin inhibits the reaction [[Benzene results in increased detection of oxidative stress] which results in increased abundance of 8-Hydroxy-2'-Deoxyguanosine], in Plasma (PMID 33749080)
- daphnetin inhibits the reaction [[Benzene affects glutathione metabolic process] which results in decreased abundance of Glutathione], in Plasma (PMID 33749080)
- daphnetin inhibits the reaction [Benzene results in decreased hemoglobin biosynthetic process], in Blood (PMID 33749080)
- daphnetin inhibits the reaction [Benzene affects hemopoiesis], in Erythrocytes (PMID 33749080)
- daphnetin inhibits the reaction [[Benzene affects leukocyte homeostasis] which affects lymphocyte homeostasis], in Lymphocytes (PMID 33749080)
- daphnetin inhibits the reaction [[Benzene affects leukocyte homeostasis] which affects monocyte homeostasis], in Monocytes (PMID 33749080)
- daphnetin inhibits the reaction [[Benzene affects leukocyte homeostasis] which affects neutrophil homeostasis], in Neutrophils (PMID 33749080)
- daphnetin inhibits the reaction [[Benzene affects lipid catabolic process] which results in increased abundance of Malondialdehyde], in Plasma (PMID 33749080)
- daphnetin inhibits the reaction [Benzene affects megakaryocyte development], in Bone Marrow, Megakaryocytes (PMID 33749080)
- daphnetin inhibits the reaction [[Benzene affects reactive oxygen species metabolic process] which results in increased abundance of Reactive Oxygen Species], in Plasma (PMID 33749080)
